TRAP1 (TNF receptor-associated protein 1)
Signalling relations curated in SPIKE. Organism: Homo sapiens.

Upstream: PINK1 activates (+) TRAP1 by phosphorylation [Pridgeon 2007, PMID 17579517]
Interacts with: SMAD4 [PMID 11278302]; PEX14 [PMID 19197237]; TGFBR1 [PMID 9545258]; YWHAZ [PMID 15161933]; HLA-B (Y2H) [PMID 17145710, 17353931]; H2AX (IP) [PMID 20000738]